Operon: epmA
Species: Escherichia coli K-12 MG1655
Database: RegulonDB 14.5
Location: 4382643-4383620, forward strand
Promoter sequences: the transcription start is the capital letter

Genes in order:
1. epmA (b4155): EF-P-lysine lysyltransferase

Transcription units:
- epmA, from promoter epmAp, start -25 from epmA, sequence cgctgtttgattcctgcgtaaaatttgtctcgccgtcgcgttgcgagtagacttcgtgccCttgtcaaaaactggagattt. Weak evidence.
